trierixin
Homo sapiens, Comparative Toxicogenomics Database, MeSH C525271

Interactions in context:
- trierixin inhibits the reaction [TNF protein results in increased expression of and affects the localization of ICAM1 protein] (PMID 21448188)
- trierixin inhibits the reaction [Thapsigargin results in increased expression of XBP1 mRNA] (PMID 17917237)
- trierixin inhibits the reaction [Thapsigargin results in increased splicing of XBP1 mRNA] (PMID 17917237)
